Organism: Homo sapiens

Steps, following the curated links (steps without a link are placed after those that make their inputs):

(1) ABCC1 transports cytosolic RCbl to extracellular region
Equation: H2O [cytosol] + ATP [cytosol] + RCbl [cytosol] → ADP [cytosol] + RCbl [extracellular region] + Pi [cytosol]
Catalysed by: ABCC1 [plasma membrane], ABC-type vitamin B12 transporter activity (EC 7.6.2.8)
Multidrug resistance associated protein 1 (ABCC1, MRP1) mediates the ATP dependent export of free cobalamins (RCbl) from small intestine cells to the portal vein (Shah et al. 2011, Nielsen et al. 2012).
Where:
  RCbl = R-cob(III)alamin
References, PMID: 22547309, 21511966
Follows, from another pathway: ABCD4:LMBRD1 transports RCbl from lysosomal lumen to cytosol (gut mucosal cells)
Leads to: step 2

(2) TCN2 binds RCbl in the circulation
Equation: RCbl + TCN2 → TCN2:RCbl
Compartment: extracellular region
Catalysed by: TCN2, cargo receptor ligand activity
Transcobalamin (TCN2, TC) is secreted by endothelial cells into plasma where it binds cobalamins (RCbl) and mediates their uptake into cells throughout the body. TCN1 (aka haptocorrin) is also present in the blood and binds RCbl efficiently (Johnston et al. 1989, Quadros et al. 1986, Wuerges et al. 2006), but the TCN1:RCbl complex is not readily taken up from the blood by most cells and and Alam et al. (2016) have suggested that the physiological role of TCN1 is to bind and sequester Cbl-like corenoids to prevent their tissue uptake.
Where:
  TCN2:RCbl = complex of RCbl, TCN2
References, PMID: 3782074, 2777761, 27411955, 16537422
Leads to: step 3

(3) CD320 binds extracellular TCN2:RCbl
Equation: TCN2:RCbl [extracellular region] + CD320 [plasma membrane] → TCN2:RCbl:CD320 [plasma membrane]
Catalysed by: CD320 [plasma membrane], cargo receptor activity
The ubiquitously expressed CD320 antigen (CD320 aka transcobalamin receptor, TCblR) internalises TCN2:RCbl, enabling uptake of cobalamins (RCbl) from the blood by cells throughout the body (Quadros et al. 2009, Quadros et al. 2005). Defects in CD320 cause methylmalonic aciduria type TCblR (MMATC aka methylmalonic aciduria; MIM:613646) (Quadros et al. 2010). The first patient identified had only methylmalonic aciduria, subsequent patients had both this and homocystinuria. There is so far no confirmed clinical consequence of this disorder; patients have somewhat elevated MMA and homocysteine levels but no consistent additional findings.
Where:
  TCN2:RCbl:CD320 = complex of RCbl, CD320, TCN2
References, PMID: 18779389, 20524213, 15652495
Leads to: step 4

(4) CD320-mediated TCN2:RCbl uptake and delivery to lysosome
Equation: TCN2:RCbl:CD320 [plasma membrane] → TCN2:RCbl [lysosomal lumen] + CD320 [plasma membrane]
Catalysed by: TCN2:RCbl:CD320 [plasma membrane], cargo receptor activity (active unit: CD320)
Once the complex of transcobalamin 2 and cobalamins (RCbl) bound to CD320 receptor (TCN2:RCbl:CD320) is internalised by endocytosis, CD320 dissociates, possibly facilitated by the low affinity of CD320 for TCN2 at acidic pH (Alam et al. 2016), to return to the plasma membrane (Youngdahl Turner et al. 1979), while TCN2:RCbl is delivered to lysosomes and degraded, releasing RCbl.
References, PMID: 759210, 27411955
Leads to: step 7

(5) LRP2 binds extracellular TCN2:RCbl
Equation: TCN2:RCbl [extracellular region] + LRP2:LDLRAP1 [plasma membrane] → LRP2:LDLRAP1:TCN2:RCbl [plasma membrane]
Catalysed by: LRP2:LDLRAP1 [plasma membrane], cargo receptor activity (active unit: LRP2)
Plasma membrane-associated LRP2 (megalin, glycoprotein 330) complexed with LDLRAP1 (Low density lipoprotein receptor adapter protein 1, also known as ARH, Autosomal recessive hypercholesterolemia protein) in renal proximal tubule epithelial cells binds TCN2:RCbl (transcobalamin 2 protein bound to cobalamins (RCbl)) (Moestrup et al. 1996; Nagai et al. 2003; Shah et al. 2013). LRP2 is a member of the low density lipoprotein receptor family (Kounnas et al. 1995, Hjalm et al. 1996).
Where:
  LRP2:LDLRAP1 = complex of LRP2, LDLRAP1
  LRP2:LDLRAP1:TCN2:RCbl = complex of TCN2:RCbl, LRP2:LDLRAP1
References, PMID: 8706697, 8710919, 14528014, 7768901, 23836931
Leads to: step 6

(6) LRP2-mediated TCN2:RCbl uptake and delivery to lysosome
Equation: LRP2:LDLRAP1:TCN2:RCbl [plasma membrane] → TCN2:RCbl [lysosomal lumen] + LRP2:LDLRAP1 [plasma membrane]
Catalysed by: LRP2:LDLRAP1:TCN2:RCbl [plasma membrane], cargo receptor activity (active unit: LRP2)
The complex of plasma membrane-associated LRP2 (megalin, glycoprotein 330) and LDLRAP1 (Low density lipoprotein receptor adapter protein 1, also known as ARH, Autosomal recessive hypercholesterolemia protein) bound to transcobalamin2 complexed with cobalamins (TCN2:RCbl) is endocytosed into clathrin-coated vesicles (Nagai et al. 2003). LRP2:LDLRAP1 then dissociates from TCN2:RCbl and returns to the plasma membrane (Shah et al. 2013) while TCN2:RCbl is targeted to lysosomes where TCN2 is degraded and RCbl is released. LRP2, a member of the low density lipoprotein receptor family, is present in renal proximal tubule epithelial cells (Kounnas et al. 1995, Hjalm et al. 1996, Moestrup et al. 1996). This process both prevents loss of RCbl into the urine and preserves the pool of free RCbl in kidney cells that is used to maintain normal levels of RCbl in the body.
References, PMID: 8706697, 8710919, 14528014, 7768901, 23836931
Leads to: step 7

(7) TCN2:RCbl is degraded to release RCbl
Equation: TCN2:RCbl → RCbl
Compartment: lysosomal lumen
Catalysed by: unknown protease, peptidase activity (EC 3.4)
A lysosomal protease that is sensitive to treatment with chloroquine but otherwise uncharacterized hydrolyzes transcobalamin 2 (TCN2) bound to cobalamins (RCbl), releasing the latter (Youngdahl Turner et al. 1979).
References, PMID: 759210
Leads to: step 8

(8) ABCD4:LMBRD1 transports RCbl from lysosomal lumen to cytosol
Equation: H2O [cytosol] + RCbl [lysosomal lumen] + ATP [cytosol] → ADP [cytosol] + Pi [cytosol] + RCbl [cytosol]
Catalysed by: ABCD4:LMBRD1 [lysosomal membrane], ABC-type vitamin B12 transporter activity (active unit: ABCD4) (EC 7.6.2.8)
In cells throughout the body that have taken up TCN2:RCbl from the blood, ATP binding cassette sub family D member 4 (ABCD4) associated with lysosomal cobalamin transport escort protein (LMBRD1) mediates the ATP-dependent export of cobalamins (RCbl) from the lysosome into the cytosol. ABCD4 by itself in liposomes can mediate RCbl transport, indicating that ABCD4, not LBRD1, is directly responsible for intracellular RCbl transport (Kitai et al. 2021). Consistent with this in vitro observation, mutations affecting the ATPase activity of ABCD4 inhibit RCbl transport from the lysosome to the cytosol (Coelho et al. 2012), causing methylmalonic aciduria and homocystinuria type CblJ (MAHCJ; MIM:614857), a disorder characterised by decreased levels of the coenzymes adenosylcobalamin (AdoCbl) and methylcobalamin (MeCbl). LMBRD1 stabilizes ABCD4 in the lysosomal membrane (Kawaguchi et al. 2016) and defects in this protein are associated with a disease phenotype (CblF; MAHCF; MIM: 277380) that mimics CblJ (Rosenblatt et al. 1985, Rutsch et al. 2009).
Where:
  ABCD4:LMBRD1 = complex of LMBRD1, ABCD4
References, PMID: 4001945, 33845046, 22922874, 27456980, 19136951
Leads on, in another pathway, to: MMACHC dealkylates RCbl; MMACHC decyanates CNCbl

(9) TCN1 binds correnoids in the circulation
Equation: TCN1 + correnoid → TCN1:correnoid
Compartment: extracellular region
Catalysed by: TCN1, molecular sequestering activity
The glycoprotein transcobalamin 1 (TCN1 aka haptocorrin, HC, TCI) binds correnoids, biologically inactive analogs of cobalamin (Cbl). The resulting complexes are cleared rapidly from the blood by hepatocytes and excreted in the urine and bile (Kolhouse & Allen 1977). Structural studies by Furger et al. (2013) and Alam et al. (2016) suggest mechanisms for the differential binding of Cbl over other correnoids by TCN2 in contrast to the broad correnoid specificity of TCN1, consistent with a role for the latter in scavenging and mediating the hepatobiliary excretion of corrinoids.
Where:
  correnoid = corrinoid
  TCN1:correnoid = complex of TCN1, correnoid
References, PMID: 915005, 23846701, 2777761, 27411955

Genes (8): ABCC1, ABCD4, CD320, LDLRAP1, LMBRD1, LRP2, TCN1, TCN2

These steps make up the pathway: Transport of RCbl within the body
Reactome R-HSA-9758890; GO: cobalamin transport (GO:0015889)

Part of: Cobalamin (Cbl, vitamin B12) transport and metabolism

The steps of transport of cobalamins (RCbl) from the enterocyte to the cells in which it will function as a cofactor, together with its reuptake in the renal tubule, are annotated here. While methylcobalamin is the predominant cobalamin in the blood (Chu et al. 1993), other cobalamins including cyanocobalamin and adenosylcobalamin are also present and the proteins involved in these processes accommodate all of them (Banerjee et al. 2021; Nielsen et al. 2012; Quadros 2010). This broad specificity is indicated by annotating R-cob(III)alamin (RCbl - CHEBI:140785) as the cargo in all of these processes.
References, PMID: 33797888, 22547309, 19832808, 8487649